Curated chemical-gene interactions, Comparative Toxicogenomics Database (part 1 of 8)
Organism: Homo sapiens

Interactions in context:
- [the compound co-treated with Furaldehyde] results in increased expression of and affects the localization of A2ML1 protein (PMID 38598786)
- [Sodium Chloride co-treated with the compound] results in decreased expression of A2ML1 protein (PMID 38598786)
- [Sodium Chloride co-treated with the compound] results in increased expression of AARS1 protein (PMID 38598786)
- [Sodium Chloride co-treated with the compound] results in increased expression of and affects the localization of ABCC1 protein (PMID 38598786)
- [Sodium Chloride co-treated with the compound] results in decreased expression of and affects the localization of ABCE1 protein (PMID 38598786)
- [Furaldehyde co-treated with the compound] results in decreased expression of ABI1 protein (PMID 38598786)
- [Sodium Chloride co-treated with the compound] results in increased expression of and affects the localization of ABLIM1 protein (PMID 38598786)
- [Sodium Chloride co-treated with the compound] results in decreased expression of and affects the localization of ACACA protein (PMID 38598786)
- [Sodium Chloride co-treated with the compound] results in increased expression of ACACA protein (PMID 38598786)
- [the compound co-treated with Furaldehyde] results in decreased expression of and affects the localization of ACAD9 protein (PMID 38598786)
- [Sodium Chloride co-treated with the compound] results in decreased expression of and affects the localization of ACAD9 protein (PMID 38598786)
- [the compound co-treated with Furaldehyde] results in increased expression of and affects the localization of ACADVL protein (PMID 38598786)
- [Sodium Chloride co-treated with the compound] results in decreased expression of ACAT2 protein (PMID 38598786)
- [Sodium Chloride co-treated with the compound] results in decreased expression of and affects the localization of ACLY protein (PMID 38598786)
- [Furaldehyde co-treated with the compound] results in increased expression of ACO2 protein (PMID 38598786)
- [Sodium Chloride co-treated with the compound] results in decreased expression of and affects the localization of ACO2 protein (PMID 38598786)
- [Sodium Chloride co-treated with the compound] results in increased expression of ACO2 protein (PMID 38598786)
- [Sodium Chloride co-treated with the compound] results in increased expression of ACOT9 protein (PMID 38598786)
- [Sodium Chloride co-treated with the compound] results in decreased expression of and affects the localization of ACP1 protein (PMID 38598786)
- [Furaldehyde co-treated with the compound] results in decreased expression of ACSL1 protein (PMID 38598786)
- [Sodium Chloride co-treated with the compound] results in decreased expression of and affects the localization of ACSL1 protein (PMID 38598786)
- [Furaldehyde co-treated with the compound] results in increased expression of ACTBL2 protein (PMID 38598786)
- [the compound co-treated with Furaldehyde] results in decreased expression of and affects the localization of ACTBL2 protein (PMID 38598786)
- [Sodium Chloride co-treated with the compound] results in decreased expression of and affects the localization of ACTBL2 protein (PMID 38598786)
- [the compound co-treated with Furaldehyde] results in decreased expression of and affects the localization of ACTN1 protein (PMID 38598786)
- [Sodium Chloride co-treated with the compound] results in decreased expression of ACTN4 protein (PMID 38598786)
- [Sodium Chloride co-treated with the compound] results in increased expression of and affects the localization of ACTN4 protein (PMID 38598786)
- [Sodium Chloride co-treated with the compound] results in decreased expression of and affects the localization of ACTR2 protein (PMID 38598786)
- [Sodium Chloride co-treated with the compound] results in decreased expression of and affects the localization of ACTR3 protein (PMID 38598786)
- [the compound co-treated with Furaldehyde] results in decreased expression of and affects the localization of ADH5 protein (PMID 38598786)
- [Sodium Chloride co-treated with the compound] results in decreased expression of and affects the localization of ADH5 protein (PMID 38598786)
- [the compound co-treated with Furaldehyde] results in increased expression of and affects the localization of AHCY protein (PMID 38598786)
- [Sodium Chloride co-treated with the compound] results in decreased expression of and affects the localization of AHCY protein (PMID 38598786)
- [Furaldehyde co-treated with the compound] results in decreased expression of AHNAK protein (PMID 38598786)
- [the compound co-treated with Furaldehyde] results in decreased expression of and affects the localization of AHNAK protein (PMID 38598786)
- [Sodium Chloride co-treated with the compound] results in decreased expression of AHNAK protein (PMID 38598786)
- [Furaldehyde co-treated with the compound] results in decreased expression of AHNAK2 protein (PMID 38598786)
- [Sodium Chloride co-treated with the compound] results in decreased expression of AHNAK2 protein (PMID 38598786)
- [Furaldehyde co-treated with the compound] results in decreased expression of AIMP1 protein (PMID 38598786)
- [the compound co-treated with Furaldehyde] results in increased expression of and affects the localization of AIMP1 protein (PMID 38598786)
- [Sodium Chloride co-treated with the compound] results in decreased expression of and affects the localization of AK1 protein (PMID 38598786)
- [Sodium Chloride co-treated with the compound] results in increased expression of AK1 protein (PMID 38598786)
- [Furaldehyde co-treated with the compound] results in increased expression of AK3 protein (PMID 38598786)
- [Sodium Chloride co-treated with the compound] results in increased expression of AK3 protein (PMID 38598786)
- [the compound co-treated with Furaldehyde] results in decreased expression of and affects the localization of AKR1A1 protein (PMID 38598786)
- [Sodium Chloride co-treated with the compound] results in decreased expression of AKR1A1 protein (PMID 38598786)
- [Sodium Chloride co-treated with the compound] results in decreased expression of and affects the localization of AKR1A1 protein (PMID 38598786)
- [Sodium Chloride co-treated with the compound] results in increased expression of AKR1C2 protein (PMID 38598786)
- [the compound co-treated with Furaldehyde] results in increased expression of and affects the localization of AKR7A2 protein (PMID 38598786)
- [Furaldehyde co-treated with the compound] results in increased expression of ALB protein (PMID 38598786)
- [Sodium Chloride co-treated with the compound] results in increased expression of ALB protein (PMID 38598786)
- [the compound co-treated with Furaldehyde] results in increased expression of and affects the localization of ALDH1A3 protein (PMID 38598786)
- [Sodium Chloride co-treated with the compound] results in decreased expression of and affects the localization of ALDH1A3 protein (PMID 38598786)
- [the compound co-treated with Furaldehyde] results in increased expression of and affects the localization of ALDH3A2 protein (PMID 38598786)
- [the compound co-treated with Furaldehyde] results in increased expression of and affects the localization of ALDH9A1 protein (PMID 38598786)
- [the compound co-treated with Furaldehyde] results in increased expression of and affects the localization of ALDOA protein (PMID 38598786)
- [Sodium Chloride co-treated with the compound] results in decreased expression of and affects the localization of ALDOA protein (PMID 38598786)
- [the compound co-treated with Furaldehyde] results in increased expression of and affects the localization of ALDOC protein (PMID 38598786)
- [Sodium Chloride co-treated with the compound] results in decreased expression of ALDOC protein (PMID 38598786)
- [the compound co-treated with Furaldehyde] results in decreased expression of and affects the localization of ALOX15B protein (PMID 38598786)
- [Sodium Chloride co-treated with the compound] results in decreased expression of and affects the localization of ALOX15B protein (PMID 38598786)
- [Sodium Chloride co-treated with the compound] results in increased expression of ALOX15B protein (PMID 38598786)
- [Sodium Chloride co-treated with the compound] results in decreased expression of and affects the localization of ANK3 protein (PMID 38598786)
- [Sodium Chloride co-treated with the compound] results in decreased expression of and affects the localization of ANKRD22 protein (PMID 38598786)
- [Sodium Chloride co-treated with the compound] results in decreased expression of ANXA1 protein (PMID 38598786)
- [Sodium Chloride co-treated with the compound] results in increased expression of and affects the localization of ANXA1 protein (PMID 38598786)
- [the compound co-treated with Furaldehyde] results in increased expression of and affects the localization of ANXA2 protein (PMID 38598786)
- [Sodium Chloride co-treated with the compound] results in decreased expression of and affects the localization of ANXA2 protein (PMID 38598786)
- [Sodium Chloride co-treated with the compound] results in decreased expression of and affects the localization of ANXA3 protein (PMID 38598786)
- [the compound co-treated with Furaldehyde] results in increased expression of and affects the localization of ANXA4 protein (PMID 38598786)
- [Sodium Chloride co-treated with the compound] results in increased expression of and affects the localization of ANXA4 protein (PMID 38598786)
- [the compound co-treated with Furaldehyde] results in increased expression of and affects the localization of ANXA5 protein (PMID 38598786)
- [Sodium Chloride co-treated with the compound] results in decreased expression of ANXA7 protein (PMID 38598786)
- [Sodium Chloride co-treated with the compound] results in increased expression of and affects the localization of ANXA7 protein (PMID 38598786)
- [the compound co-treated with Furaldehyde] results in increased expression of and affects the localization of ANXA8L1 protein (PMID 38598786)
- [Sodium Chloride co-treated with the compound] results in increased expression of and affects the localization of ANXA8L1 protein (PMID 38598786)
- [the compound co-treated with Furaldehyde] results in decreased expression of and affects the localization of ANXA9 protein (PMID 38598786)
- [Sodium Chloride co-treated with the compound] results in decreased expression of and affects the localization of ANXA9 protein (PMID 38598786)
- [Furaldehyde co-treated with the compound] results in decreased expression of AP1B1 protein (PMID 38598786)
- [the compound co-treated with Furaldehyde] results in increased expression of and affects the localization of AP1G1 protein (PMID 38598786)
- [Sodium Chloride co-treated with the compound] results in increased expression of and affects the localization of AP1G1 protein (PMID 38598786)
- [the compound co-treated with Furaldehyde] results in increased expression of and affects the localization of AP2M1 protein (PMID 38598786)
- [Sodium Chloride co-treated with the compound] results in decreased expression of APEH protein (PMID 38598786)
- [Sodium Chloride co-treated with the compound] results in decreased expression of APEX1 protein (PMID 38598786)
- [Sodium Chloride co-treated with the compound] results in increased expression of and affects the localization of APMAP protein (PMID 38598786)
- [Sodium Chloride co-treated with the compound] results in increased expression of and affects the localization of APOL2 protein (PMID 38598786)
- [Sodium Chloride co-treated with the compound] results in increased expression of APOL2 protein (PMID 38598786)
- [Furaldehyde co-treated with the compound] results in decreased expression of ARCN1 protein (PMID 38598786)
- [the compound co-treated with Furaldehyde] results in decreased expression of and affects the localization of ARF4 protein (PMID 38598786)
- [the compound co-treated with Furaldehyde] results in decreased expression of and affects the localization of ARF6 protein (PMID 38598786)
- [Sodium Chloride co-treated with the compound] results in decreased expression of and affects the localization of ARF6 protein (PMID 38598786)
- [Sodium Chloride co-treated with the compound] results in increased expression of and affects the localization of ARHGAP1 protein (PMID 38598786)
- [Sodium Chloride co-treated with the compound] results in decreased expression of ARHGDIA protein (PMID 38598786)
- [Furaldehyde co-treated with the compound] results in decreased expression of ARHGEF1 protein (PMID 38598786)
- [Sodium Chloride co-treated with the compound] results in decreased expression of and affects the localization of ARHGEF1 protein (PMID 38598786)
- [Sodium Chloride co-treated with the compound] results in decreased expression of and affects the localization of ARPC1B protein (PMID 38598786)
- [Sodium Chloride co-treated with the compound] results in decreased expression of and affects the localization of ARPC3 protein (PMID 38598786)
- [Sodium Chloride co-treated with the compound] results in decreased expression of ARPC5 protein (PMID 38598786)
- [Sodium Chloride co-treated with the compound] results in decreased expression of and affects the localization of ASCC3 protein (PMID 38598786)
- [Sodium Chloride co-treated with the compound] results in decreased expression of and affects the localization of ASNS protein (PMID 38598786)
- [Sodium Chloride co-treated with the compound] results in increased expression of ASS1 protein (PMID 38598786)
- [the compound co-treated with Furaldehyde] results in increased expression of and affects the localization of ATIC protein (PMID 38598786)
- [Furaldehyde co-treated with the compound] results in decreased expression of ATL3 protein (PMID 38598786)
- [Furaldehyde co-treated with the compound] results in decreased expression of ATP1A1 protein (PMID 38598786)
- [Sodium Chloride co-treated with the compound] results in decreased expression of ATP1A1 protein (PMID 38598786)
- [Sodium Chloride co-treated with the compound] results in increased expression of and affects the localization of ATP1A1 protein (PMID 38598786)
- [Sodium Chloride co-treated with the compound] results in decreased expression of ATP1B3 protein (PMID 38598786)
- [Sodium Chloride co-treated with the compound] results in increased expression of and affects the localization of ATP1B3 protein (PMID 38598786)
- [Sodium Chloride co-treated with the compound] results in increased expression of ATP2A1 protein (PMID 38598786)
- [Furaldehyde co-treated with the compound] results in decreased expression of ATP2B4 protein (PMID 38598786)
- [Sodium Chloride co-treated with the compound] results in decreased expression of ATP2B4 protein (PMID 38598786)
- [Sodium Chloride co-treated with the compound] results in increased expression of and affects the localization of ATP2B4 protein (PMID 38598786)
- [the compound co-treated with Furaldehyde] results in increased expression of and affects the localization of ATP5F1A protein (PMID 38598786)
- [the compound co-treated with Furaldehyde] results in increased expression of and affects the localization of ATP5F1B protein (PMID 38598786)
- [Furaldehyde co-treated with the compound] results in increased expression of ATP5F1D protein (PMID 38598786)
- [Sodium Chloride co-treated with the compound] results in increased expression of ATP5F1D protein (PMID 38598786)
- [Sodium Chloride co-treated with the compound] results in increased expression of ATP5IF1 protein (PMID 38598786)
- [the compound co-treated with Furaldehyde] results in increased expression of and affects the localization of ATP5PO protein (PMID 38598786)
- [Sodium Chloride co-treated with the compound] results in decreased expression of and affects the localization of ATP6V1A protein (PMID 38598786)
- [the compound co-treated with Furaldehyde] results in increased expression of and affects the localization of ATP6V1B2 protein (PMID 38598786)
- [Sodium Chloride co-treated with the compound] results in increased expression of and affects the localization of ATP6V1B2 protein (PMID 38598786)
- [the compound co-treated with Furaldehyde] results in increased expression of and affects the localization of ATP6V1E1 protein (PMID 38598786)
- [Sodium Chloride co-treated with the compound] results in increased expression of and affects the localization of ATP6V1E1 protein (PMID 38598786)
- [Sodium Chloride co-treated with the compound] results in decreased expression of and affects the localization of ATXN2L protein (PMID 38598786)
- [Furaldehyde co-treated with the compound] results in decreased expression of BAG3 protein (PMID 38598786)
- [Sodium Chloride co-treated with the compound] results in decreased expression of BAG3 protein (PMID 38598786)
- [Sodium Chloride co-treated with the compound] results in increased expression of and affects the localization of BAG3 protein (PMID 38598786)
- [Sodium Chloride co-treated with the compound] results in increased expression of and affects the localization of BASP1 protein (PMID 38598786)
- [Sodium Chloride co-treated with the compound] results in increased expression of and affects the localization of BCAP31 protein (PMID 38598786)
- [Sodium Chloride co-treated with the compound] results in increased expression of and affects the localization of BSG protein (PMID 38598786)
- [Sodium Chloride co-treated with the compound] results in increased expression of and affects the localization of BTF3 protein (PMID 38598786)
- [Furaldehyde co-treated with the compound] results in decreased expression of BZW1 protein (PMID 38598786)
- [Sodium Chloride co-treated with the compound] results in decreased expression of and affects the localization of BZW1 protein (PMID 38598786)
- [Sodium Chloride co-treated with the compound] results in decreased expression of C19ORF33 protein (PMID 38598786)
- [Sodium Chloride co-treated with the compound] results in decreased expression of and affects the localization of C1ORF116 protein (PMID 38598786)
- [Sodium Chloride co-treated with the compound] results in decreased expression of C1ORF116 protein (PMID 38598786)
- [the compound co-treated with Furaldehyde] results in decreased expression of and affects the localization of C6ORF132 protein (PMID 38598786)
- [the compound co-treated with Furaldehyde] results in increased expression of and affects the localization of CA2 protein (PMID 38598786)
- [Sodium Chloride co-treated with the compound] results in decreased expression of CA2 protein (PMID 38598786)
- [Sodium Chloride co-treated with the compound] results in decreased expression of and affects the localization of CAD protein (PMID 38598786)
- [Sodium Chloride co-treated with the compound] results in increased expression of CAD protein (PMID 38598786)
- [the compound co-treated with Furaldehyde] results in increased expression of and affects the localization of CALD1 protein (PMID 38598786)
- [Sodium Chloride co-treated with the compound] results in decreased expression of CALD1 protein (PMID 38598786)
- [Sodium Chloride co-treated with the compound] results in increased expression of and affects the localization of CALD1 protein (PMID 38598786)
- [Furaldehyde co-treated with the compound] results in decreased expression of CALM1 protein (PMID 38598786)
- [Sodium Chloride co-treated with the compound] results in increased expression of and affects the localization of CALM1 protein (PMID 38598786)
- [the compound co-treated with Furaldehyde] results in decreased expression of and affects the localization of CALR protein (PMID 38598786)
- [Sodium Chloride co-treated with the compound] results in decreased expression of and affects the localization of CALR protein (PMID 38598786)
- [Sodium Chloride co-treated with the compound] results in decreased expression of and affects the localization of CAMK2D protein (PMID 38598786)
- [Sodium Chloride co-treated with the compound] results in increased expression of CAMK2D protein (PMID 38598786)
- [Furaldehyde co-treated with the compound] results in decreased expression of CAND1 protein (PMID 38598786)
- [Sodium Chloride co-treated with the compound] results in decreased expression of and affects the localization of CAND1 protein (PMID 38598786)
- [Sodium Chloride co-treated with the compound] results in increased expression of and affects the localization of CANX protein (PMID 38598786)
- [the compound co-treated with Furaldehyde] results in increased expression of and affects the localization of CAP1 protein (PMID 38598786)
- [Sodium Chloride co-treated with the compound] results in decreased expression of and affects the localization of CAPG protein (PMID 38598786)
- [Sodium Chloride co-treated with the compound] results in decreased expression of CAPG protein (PMID 38598786)
- [the compound co-treated with Furaldehyde] results in decreased expression of and affects the localization of CAPN1 protein (PMID 38598786)
- [Sodium Chloride co-treated with the compound] results in decreased expression of and affects the localization of CAPN1 protein (PMID 38598786)
- [Sodium Chloride co-treated with the compound] results in decreased expression of and affects the localization of CAPN2 protein (PMID 38598786)
- [Sodium Chloride co-treated with the compound] results in decreased expression of and affects the localization of CAPNS1 protein (PMID 38598786)
- [Sodium Chloride co-treated with the compound] results in increased expression of and affects the localization of CAPRIN1 protein (PMID 38598786)
- [Sodium Chloride co-treated with the compound] results in decreased expression of CAPZB protein (PMID 38598786)
- [Furaldehyde co-treated with the compound] results in decreased expression of CARHSP1 protein (PMID 38598786)
- [Sodium Chloride co-treated with the compound] results in decreased expression of CARHSP1 protein (PMID 38598786)
- [Sodium Chloride co-treated with the compound] results in increased expression of and affects the localization of CARHSP1 protein (PMID 38598786)
- [Furaldehyde co-treated with the compound] results in decreased expression of CARS1 protein (PMID 38598786)
- [the compound co-treated with Furaldehyde] results in increased expression of and affects the localization of CARS1 protein (PMID 38598786)
- [Sodium Chloride co-treated with the compound] results in decreased expression of CARS1 protein (PMID 38598786)
- [Sodium Chloride co-treated with the compound] results in decreased expression of and affects the localization of CASP1 protein (PMID 38598786)
- [Sodium Chloride co-treated with the compound] results in increased expression of CASP1 protein (PMID 38598786)
- [Sodium Chloride co-treated with the compound] results in decreased expression of CASP14 protein (PMID 38598786)
- [the compound co-treated with Furaldehyde] results in decreased expression of and affects the localization of CAST protein (PMID 38598786)
- [Sodium Chloride co-treated with the compound] results in decreased expression of and affects the localization of CAST protein (PMID 38598786)
- [Sodium Chloride co-treated with the compound] results in increased expression of and affects the localization of CAV1 protein (PMID 38598786)
- [Sodium Chloride co-treated with the compound] results in increased expression of and affects the localization of CAV2 protein (PMID 38598786)
- [Sodium Chloride co-treated with the compound] results in decreased expression of CAVIN1 protein (PMID 38598786)
- [Sodium Chloride co-treated with the compound] results in increased expression of and affects the localization of CAVIN1 protein (PMID 38598786)
- [the compound co-treated with Furaldehyde] results in decreased expression of and affects the localization of CBR1 protein (PMID 38598786)
- [Sodium Chloride co-treated with the compound] results in decreased expression of and affects the localization of CBR1 protein (PMID 38598786)
- [Furaldehyde co-treated with the compound] results in decreased expression of CCDC124 protein (PMID 38598786)
- [the compound co-treated with Furaldehyde] results in increased expression of and affects the localization of CCDC124 protein (PMID 38598786)
- [Sodium Chloride co-treated with the compound] results in decreased expression of CCDC124 protein (PMID 38598786)
- [Sodium Chloride co-treated with the compound] results in increased expression of and affects the localization of CCDC124 protein (PMID 38598786)
- [Sodium Chloride co-treated with the compound] results in decreased expression of and affects the localization of CCT2 protein (PMID 38598786)
- [Sodium Chloride co-treated with the compound] results in decreased expression of and affects the localization of CCT3 protein (PMID 38598786)
- [Sodium Chloride co-treated with the compound] results in decreased expression of and affects the localization of CCT4 protein (PMID 38598786)
- [Sodium Chloride co-treated with the compound] results in decreased expression of and affects the localization of CCT5 protein (PMID 38598786)
- [Sodium Chloride co-treated with the compound] results in decreased expression of and affects the localization of CCT6A protein (PMID 38598786)
- [Sodium Chloride co-treated with the compound] results in decreased expression of and affects the localization of CCT7 protein (PMID 38598786)
- [Sodium Chloride co-treated with the compound] results in decreased expression of and affects the localization of CCT8 protein (PMID 38598786)
- [Sodium Chloride co-treated with the compound] results in decreased expression of CD44 protein (PMID 38598786)
- [Sodium Chloride co-treated with the compound] results in increased expression of and affects the localization of CD44 protein (PMID 38598786)
- [Furaldehyde co-treated with the compound] results in increased expression of CD82 protein (PMID 38598786)
- [Sodium Chloride co-treated with the compound] results in increased expression of and affects the localization of CD82 protein (PMID 38598786)
- [Sodium Chloride co-treated with the compound] results in decreased expression of CDC37 protein (PMID 38598786)
- [Sodium Chloride co-treated with the compound] results in increased expression of and affects the localization of CDCP1 protein (PMID 38598786)
- [the compound co-treated with Furaldehyde] results in increased expression of and affects the localization of CDH1 protein (PMID 38598786)
- [Sodium Chloride co-treated with the compound] results in decreased expression of CDH1 protein (PMID 38598786)
- [Sodium Chloride co-treated with the compound] results in increased expression of and affects the localization of CDH1 protein (PMID 38598786)
- [the compound co-treated with Furaldehyde] results in increased expression of and affects the localization of CES2 protein (PMID 38598786)
- [Sodium Chloride co-treated with the compound] results in decreased expression of and affects the localization of CFL1 protein (PMID 38598786)
- [Sodium Chloride co-treated with the compound] results in increased expression of and affects the localization of CHMP4A protein (PMID 38598786)
- [Sodium Chloride co-treated with the compound] results in increased expression of and affects the localization of CHMP4B protein (PMID 38598786)
- [the compound co-treated with Furaldehyde] results in decreased expression of and affects the localization of CHORDC1 protein (PMID 38598786)
- [Sodium Chloride co-treated with the compound] results in increased expression of and affects the localization of CKAP4 protein (PMID 38598786)
- [Furaldehyde co-treated with the compound] results in decreased expression of CKB protein (PMID 38598786)
- [the compound co-treated with Furaldehyde] results in decreased expression of and affects the localization of CKB protein (PMID 38598786)
- [the compound co-treated with Furaldehyde] results in decreased expression of and affects the localization of CLIC1 protein (PMID 38598786)

Compound: pyrogallol 1,3-dimethyl ether (MeSH C010120)
